A biochemical reaction

Equation:
UDP-D-galacturonate + Diphosphate <=> 1-Phospho-alpha-D-galacturonate + UTP

Compounds:
Diphosphate (C00013, H4P2O7)
UTP (C00075, C9H15N2O15P3)
UDP-D-galacturonate (C00617, C15H22N2O18P2)
1-Phospho-alpha-D-galacturonate (C04037, C6H11O10P)

Substrate-product pairs:
UDP-D-galacturonate / 1-Phospho-alpha-D-galacturonate (RC00002)

Pathways:
Ascorbate and aldarate metabolism (map00053)
Amino sugar and nucleotide sugar metabolism (map00520)
Metabolic pathways (map01100)
Biosynthesis of cofactors (map01240)
Biosynthesis of nucleotide sugars (map01250)

This reaction is UTP:1-phospho-alpha-D-galacturonate uridylyltransferase.
KEGG reaction R02634
Also called: UDP-D-galacturonate pyrophospholylase

Enzymes:
(EC 2.7.7.-)

Comment:
enzyme not yet characterized
